MNXR122759: reaction in the MetaNetX namespace

Reaction: a reduced two electron carrier + harmine = harmaline + Acceptor
Not balanced or not checked.
Compounds:
- a reduced two electron carrier (MNXM36; metacycM:Donor-H2), H4*, charge 0, SMILES [H][*]([H])([H])[H]
- harmine (MNXM7410; chebi:28121), C13H12N2O, charge 0, SMILES COC1=CC2=C(C=C1)C1=CC=NC(C)=C1N2
- harmaline (MNXM4609; chebi:28172), C13H14N2O, charge 0, SMILES COC1=CC2=C(C=C1)C1=C(N2)C(C)=NCC1
- Acceptor (MNXM8975; keggC:C00028)
EC numbers: 1.1

The same reaction in each source database:
- MetaCyc RXN-9318: harmaline + an oxidized electron carrier => harmine + a reduced two electron carrier
- ModelSEED rxn48069: Harmaline + Acceptor = Harmine + Donor-H2
